Organism: Homo sapiens
Source: miRTarBase
Content: experimentally tested microRNA to target interactions; genes are those of the organism named

Weak evidence from HITS-CLIP, PMID 23313552 (1):
RAB30

Weak evidence from PAR-CLIP, PMID 23446348 (2):
STN1, TM9SF3

microRNA: hsa-miR-412-5p
